Text mining of the figure suggests these Caenorhabditis elegans genes: pod-2, fasn-1, fat-1, fat-2, fat-3, fat-4, fat-5, fat-6, fat-7, elo-1, elo-2, elo-5, elo-6
Text mining of the figure suggests these Homo sapiens genes: FAT1, FAT2, FAT3, FAT4
Text mining of the figure suggests these Mus musculus genes: fa, Fat1, Fat2, Fat3, Fat4

Caption: (A) The major FAs in C. elegans are produced by the elongation and desaturation pathway shown here. An alternate pathway downstream of FA synthase (fasn-1) is used for the production of monomethyl-branched chain FAs, C15iso and C17iso. (B) The amount of new FA incorporated each hour was quantified in animals treated with adult-only RNAi against the FA synthesis, elongation and desaturation genes for 48 hours. The resulting data are summarized here with species with less replenishment than control RNAi colored light blue (>25% decrease) and dark blue (>50% decrease). See S1 Dataset for complete source data. (C) To determine the overall impact on membrane replenishment, we averaged the replacement rates for each FA species and normalized by the abundance of each species in the PL population. RNAi of pod-2, fat-5, fat-6 and fat-7 resulted in significant reduction in overall membrane maintenance. (D) The relative amount of synthesized FA is reduced with fat-7 RNAi treatment (blue) compared to control RNAi (black). Numbers shown represent the mean of at least three experiments ± SEM. Statistical significance was determined by two-tailed unpaired t-tests (*p<0.05, **p<0.01, ***p<0.001)
Paper: 13C- and 15N-Labeling Strategies Combined with Mass Spectrometry Comprehensively Quantify Phospholipid Dynamics in C. elegans. Blair C. R. Dancy, et al. PLoS One. 2015;10(11). PMC4631354, F3
Pathway figure: Characterization of SCDs as Membrane Maintenance Regulators
